Organism: Homo sapiens
Source: CORUM
Cell line: MCF7 cells
Purification: mass spectrometry studies of complexes; western blot; affinity technology
Reference: PMID 34591612

Subunits (2):
- APOA1 (apolipoprotein A1): Apolipoprotein A-I
- PIK3CA (phosphatidylinositol-4,5-bisphosphate 3-kinase catalytic subunit alpha): Phosphatidylinositol 4,5-bisphosphate 3-kinase catalytic subunit alpha isoform

Complex: APOA1-PIK3CA complex
PIK3CA and AKT activating mutations and copy-number amplifications are frequently found in many cancer types, indicating that the PI3K/AKT pathway is a key signaling module for cancer cell proliferation (PMID: 34591612). APOA1, a major high-density lipoprotein (HDL) protein, was found to inhibit the phosphoinoside 3-kinase (PI3K)/Akt signaling pathway (PMID: 35840315), presumably via interaction with PIK3CA (PMID: 34591612).
Functions: phosphatidylinositol 3-kinase catalytic subunit binding; phosphatidylinositol 3-kinase binding; regulation of phosphatidylinositol 3-kinase/protein kinase B signal transduction
Drugs: Copanlisib inhibits the catalytic activity of all four PI3Kisoforms (P110alpha, P110beta, P110delta, and P110gamma), with the highest selectivity for the PI3Kalpha and PI3Kdelta isoforms. These isoforms are commonly found in malignant B cells, namely chronic lymphocytic lymphoma (CLL) and diffuse large B cell lymphoma (DLBCL) (PMID: 33889376). Alpelisib (BYL719) is an orally bioavailable, small-molecule, alpha-specific PI3K inhibitor that selectively inhibits p110alpha approximately 50 times as strongly as other isoforms. The combination of alpelisib with fulvestrant had synergistic antitumor activity (PMID: 31091374).
